Organism: Escherichia coli K-12
EC: 1.1.1.264

Function
Involved in zinc ion binding. Catalyzes the NADH/NADPH-dependent oxidation of L- idonate to 5-ketogluconate (5KG).

Reactions catalysed
L-Idonate + NADP => Hydrogen Ion + NADPH + 5-Keto-D-gluconate

Enzyme or complex: L-idonate 5-dehydrogenase (idnD, UniProt P39346)